Enzyme: N6-L-threonylcarbamoyladenine synthase
EC 2.3.1.234
Class: Transferases > Acyltransferases > Transferring groups other than aminoacyl groups
Systematic name: L-threonylcarbamoyladenylate:adenine37 in tRNA N6-L-threonylcarbamoyltransferase
Also called: t6A synthase; Kae1; ygjD (gene name); Qri7

Reaction
- L-threonylcarbamoyladenylate + adenine37 in tRNA = AMP + N6-L-threonylcarbamoyladenine37 in tRNA

Reactions in KEGG
- L-Threonylcarbamoyladenylate + tRNA adenine <=> AMP + N6-L-Threonylcarbamoyladenine in tRNA (R10648)

Substrates
- L-threonylcarbamoyladenylate; adenine37 in tRNA

Products
- AMP; N6-L-threonylcarbamoyladenine37 in tRNA

Comment
- The enzyme is involved in the synthesis of N6-threonylcarbamoyladenosine37 in tRNAs, which is found in tRNAs with the anticodon NNU, i.e. tRNAIle, tRNAThr, tRNAAsn, tRNALys, tRNASer and tRNAArg [3].

Orthologs
- tRNA N6-adenosine threonylcarbamoyltransferase (tsaD, K25706): E. coli tsaD
- bifunctional N6-L-threonylcarbamoyladenine synthase / protein kinase Bud32 (kae1-bud32, K15904)
- N6-L-threonylcarbamoyladenine synthase (OSGEP, KAE1, K01409): human OSGEP, OSGEPL1; budding yeast QRI7, KAE1; Arabidopsis GCP1, AT4G22720

History
- EC 2.3.1.234 created 2014 as EC 2.6.99.4, transferred 2014 to EC 2.3.1.234

References
- Lauhon CT. Mechanism of N6-threonylcarbamoyladenonsine (t(6)A) biosynthesis: isolation and characterization of the intermediate threonylcarbamoyl-AMP. Biochemistry 51:8950-63 (2012) PMID:23072323
- Deutsch C et al. Biosynthesis of threonylcarbamoyl adenosine (t6A), a universal tRNA nucleoside. J Biol Chem 287:13666-73 (2012) PMID:22378793
- Perrochia L et al. In vitro biosynthesis of a universal t6A tRNA modification in Archaea and Eukarya. Nucleic Acids Res 41:1953-64 (2013) PMID:23258706
- Wan LC et al. Reconstitution and characterization of eukaryotic N6-threonylcarbamoylation of tRNA using a minimal enzyme system. Nucleic Acids Res 41:6332-46 (2013) PMID:23620299
